[3-Methylcrotonoyl-CoA:carbon-dioxide ligase (ADP-forming)]
KEGG compound C04801
Also called: Holo-[3-methylcrotonoyl-CoA:carbon-dioxide ligase (ADP-forming)]; Biotin-[3-methylcrotonoyl-CoA:carbon-dioxide ligase (ADP-forming)]; Holo-[methylcrotonoyl-CoA-carboxylase]; Biotin-[methylcrotonoyl-CoA-carboxylase]

Properties
Formula: C17H27N5O4SR2

Reactions
ATP + Biotin + Apo-[3-methylcrotonoyl-CoA:carbon-dioxide ligase (ADP-forming)] <=> AMP + Diphosphate + [3-Methylcrotonoyl-CoA:carbon-dioxide ligase (ADP-forming)] (R04604, EC 6.3.4.11)

Comment
Generic compound in reaction hierarchy

Cross-references
PubChem: 7363
